(S)-4',7-dihydroxyisoflavanone (cpd23494) in ModelSEED biochemistry

formula C15H12O4, charge 0, mass 256.0; SMILES O=C1c2ccc(O)cc2OC[C@@H]1c1ccc(O)cc1; InChIKey JHYXBPPMXZIHKG-CYBMUJFWSA-N

Synonyms: (S)-dihydrodaidzein

MetaCyc CPD-12609

Formed in:
- NADPH + 2 H+ + Daidzein <=> NADP + (S)-4',7-dihydroxyisoflavanone (rxn22013, EC 1.3.1.-)
- NADP + (3S,4R)-tetrahydrodaidzein <=> NADPH + H+ + (S)-4',7-dihydroxyisoflavanone (rxn59010)
- 2 (3S,4R)-tetrahydrodaidzein => H2O + Equol + (S)-4',7-dihydroxyisoflavanone (rxn59946)
- (R)-dihydrodaidzein <=> (S)-4',7-dihydroxyisoflavanone (rxn60391)
Consumed in:
- NADPH + O2 + H+ + (S)-4',7-dihydroxyisoflavanone => H2O + NADP + 2'-Hydroxydihydrodaidzein (rxn22014, EC 1.14.13.89)
- NADPH + H+ + (S)-4',7-dihydroxyisoflavanone <=> NADP + (3R,4S)-tetrahydrodaidzein (rxn23386, EC 1.3.1.-)
- O2 + Reduced flavin + (S)-4',7-dihydroxyisoflavanone <=> H2O + H+ + 2'-Hydroxydihydrodaidzein + Flavin (rxn43471, EC 1.14.14.90)